Hypothesized model for the mechanism through which baicalein induces apoptosis and inhibits metastasis of prostate cancer cells
Baicalein inhibits prostate cancer cell growth and metastasis via the caveolin-1/AKT/mTOR pathway. Zhaoxin Guo, et al. Mol Cell Biochem. 2015;406(1-2):111-119. PMC4502300, Fig. 7

Hypothesized model for the mechanism through which baicalein induces apoptosis and inhibits metastasis of prostate cancer cells. Exogenous baicalein promotes the apoptosis and inhibits the metastasis of androgen-independent prostate cancer by interrupting the caveolin-1/Akt/mTOR pathway
